Pathway: riboflavin biosynthesis
Organism: Wigglesworthia glossinidia brevipalpis

Class: Cofactor biosynthesis

Sub-pathway: 2-hydroxy-3-oxobutyl phosphate from D-ribulose 5-phosphate
Step 1 of 1: 3,4-dihydroxy-2-butanone 4-phosphate synthase, gene ribB (WIGBR2370), UniProt Q8D2W5, EC 4.1.99.12
  D-ribulose 5-phosphate = (2S)-2-hydroxy-3-oxobutyl phosphate + formate + H(+) [RHEA:18457]
  Cofactors: Mg(2+), Mn(2+)
  Function: Catalyzes the conversion of D-ribulose 5-phosphate to formate and 3,4-dihydroxy-2-butanone 4-phosphate.
  Evidence for the pathway: by sequence model

Sub-pathway: 5-amino-6-(D-ribitylamino)uracil from GTP
Step 1 of 4: GTP cyclohydrolase-2, gene ribA (WIGBR3640), UniProt Q8D2J0, EC 3.5.4.25
  GTP + 4 H2O = 2,5-diamino-6-hydroxy-4-(5-phosphoribosylamino)-pyrimidine + formate + 2 phosphate + 3 H(+) [RHEA:23704]
  Cofactors: Zn(2+)
  Evidence for the pathway: by sequence model

Sub-pathway: riboflavin from 2-hydroxy-3-oxobutyl phosphate and 5-amino-6-(D-ribitylamino)uracil
Step 1 of 2: 6,7-dimethyl-8-ribityllumazine synthase, gene ribH (WIGBR4630), UniProt Q8D291, EC 2.5.1.78
  (2S)-2-hydroxy-3-oxobutyl phosphate + 5-amino-6-(D-ribitylamino)uracil = 6,7-dimethyl-8-(1-D-ribityl)lumazine + phosphate + 2 H2O + H(+) [RHEA:26152]
  Evidence for the pathway: by sequence model
